Caption: Schematic summary. NO mobilizes intracellular zinc and stimulates adipocyte differentiation. NO stimulates GC/cGMP/PKG signaling to mobilize intracellular zinc and promotes the expression of differentiation signaling proteins (C/EBPα, PPARγ, and aP2), leading to adipocyte differentiation.
Paper: Nitric Oxide Mobilizes Intracellular Zn2+ via the GC/cGMP/PKG Signaling Pathway and Stimulates Adipocyte Differentiation. Chien-Wei Chen, et al. Int J Mol Sci. 2022 May;23(10):5488. PMC9143299, F9
Pathway figure: Nitric Oxide Mobilizes Intracellular Zn2+ via the GC/cGMP/PKG Signaling Pathway and Stimulates Adipocyte Differentiation
